Organism: Leuconostoc mesenteroides subsp. mesenteroides (strain ATCC 8293 / DSM 20343 / BCRC 11652 / CCM 1803 / JCM 6124 / NCDO 523 / NBRC 100496 / NCIMB 8023 / NCTC 12954 / NRRL B-1118 / 37Y)

Member: Glycerol-3-phosphate dehydrogenase [NAD(P)+], gene gpsA (LEUM_0598), UniProt Q03YL0, EC 1.1.1.94
  dihydroxyacetone phosphate + NADH + H(+) => sn-glycerol 3-phosphate + NAD(+) [RHEA:11092]
  dihydroxyacetone phosphate + NADPH + H(+) => sn-glycerol 3-phosphate + NADP(+) [RHEA:11096]
  Location: Cytoplasm
  Function: Catalyzes the reduction of the glycolytic intermediate dihydroxyacetone phosphate (DHAP) to sn-glycerol 3-phosphate (G3P), the key precursor for phospholipid synthesis.
  Evidence for the pathway: by sequence model

Pathway: glycerophospholipid metabolism (membrane lipid metabolism) in Leuconostoc mesenteroides subsp. mesenteroides (strain ATCC 8293 / DSM 20343 / BCRC 11652 / CCM 1803 / JCM 6124 / NCDO 523 / NBRC 100496 / NCIMB 8023 / NCTC 12954 / NRRL B-1118 / 37Y).
